A KEGG ortholog group

## Functional classification
- KEGG Orthology (KO) > Brite Hierarchies > Protein families: genetic information processing > Ribosome biogenesis
- KEGG Orthology (KO) > Brite Hierarchies > RNA family > Non-coding RNAs
- Ribosome biogenesis > Related small nucleolar RNAs > Box H/ACA snoRNAs > SnoRNAs act as guides for pseudouridynation
- Non-coding RNAs > Small nucleolar RNA

This ortholog is small nucleolar RNA SNORA38.
KEGG ortholog K28337
Symbol: SNORA38, ACA38

## Genes in model organisms
- Homo sapiens (human): SNORA38B, 124900328, SNORA38
- Mus musculus (house mouse): Gm23105, Gm24143, Gm25967, Gm23442, Gm25388, Gm22944

## References
- Kiss AM et al. Human box H/ACA pseudouridylation guide RNA machinery. Mol Cell Biol 24:5797-807 (2004) doi:10.1128/MCB.24.13.5797-5807.2004
